Organism: Homo sapiens
Source: CORUM
Cell line: HEK293 cells
Purification: flag tag
Reference: PMID 11296225

Subunits (2):
- AKAP6 (A-kinase anchoring protein 6): A-kinase anchor protein 6
- PDE4D (phosphodiesterase 4D): 3',5'-cyclic-AMP phosphodiesterase 4D

Complex: AKAP6-PDE4D3 complex
The muscle-selective A-kinase anchoring protein, mAKAP, maintains a cAMP signaling module, including PKA and the rolipram-inhibited cAMP-specific phosphodiesterase (PDE4D3) in heart tissues. Functional analyses indicate that tonic PDE4D3 activity reduces the activity of the anchored PKA holoenzyme, whereas kinase activation stimulates mAKAP-associated phosphodiesterase activity. Disruption of PKA-mAKAP interaction prevents this enhancement of PDE4D3 activity, suggesting that the proximity of both enzymes in the mAKAP signaling complex forms a negative feedback loop to restore basal cAMP levels (PMID: 11296225). Isoform PDE4D3 (also known as isoform 2) is shorter and has a distinct N-terminus, compared to isoform PDE4D4. PDE4D3 directly binds a central region of mAKAP. PDE4D3 is phosphorylated on Ser13 and Ser54 by PKA.
Synonyms: mAKAP-PDE4D (isoform 2) complex
Functions: 3',5'-cyclic-AMP phosphodiesterase activity; cAMP-mediated signaling
Drugs: PDE inhibitors enhance cAMP and cGMP signaling by preventing the degradation of these nucleotides. They were demonstrated to inhibit inflammatory cytokine, mediator release from inflammatory cells, and neutrophil chemotaxis or migratory activity. They also promotes apoptosis of these cells. Roflumilast has been shown to improve ciliary function in the bronchial epithelium. Formoterol significantly increased the inhibitory effect of roflumilast on the LPS induced release of the cytokines from human lung tissue (PMID: 28523172). Crisaborole leads to increased cAMP-dependent activation of PKA and inhibits downstream NFAT and NF-kappaB signaling pathways, thereby attenuating skin inflammation (PMID: 33763335).
